# lipoyl(octanoyl) transferase 2
KEGG ortholog K23735
Symbol: LIPT2, LIP2
EC: 2.3.1.181

Reactions catalysed:
* Octanoyl-[acp] + Glycine cleavage system H <=> [Glycine cleavage system H]-N6-octanoyl-L-lysine + Acyl-carrier protein (R12428)

Pathways:
* Lipoic acid metabolism (map00785)
* Metabolic pathways (map01100)
* Biosynthesis of cofactors (map01240)

Modules:
* Lipoic acid biosynthesis, eukaryotes, octanoyl-ACP => dihydrolipoyl-H (M00882)
* Lipoic acid biosynthesis, animals and bacteria, octanoyl-ACP => dihydrolipoyl-H => dihydrolipoyl-E2 (M00883)

Diseases:
* Neonatal severe encephalopathy with lactic acidosis and brain abnormalities (H02518)

Functional classification:
* Enzymes > 2. Transferases > 2.3  Acyltransferases > 2.3.1  Transferring groups other than aminoacyl groups > 2.3.1.181  lipoyl(octanoyl) transferase

Genes in model organisms:
* Homo sapiens (human): LIPT2
* Mus musculus (house mouse): Lipt2
* Drosophila melanogaster (fruit fly): Lipt2
* Caenorhabditis elegans (nematode): lpl-1
* Saccharomyces cerevisiae (budding yeast): LIP2
* Arabidopsis thaliana (thale cress): LIP2
* Rattus norvegicus (rat): Lipt2
* Danio rerio (zebrafish): lipt2
* Schizosaccharomyces pombe (fission yeast): lip2
* Oryza sativa japonica (Japanese rice): 4332681

Cross-references:
* COG: COG0321
* GO: 0102555

References:
* Habarou F et al. Biallelic Mutations in LIPT2 Cause a Mitochondrial Lipoylation Defect Associated with Severe Neonatal Encephalopathy. Am J Hum Genet 101:283-290 (2017) doi:10.1016/j.ajhg.2017.07.001
* Bernardinelli E et al. Mis-targeting of the mitochondrial protein LIPT2 leads to apoptotic cell death. PLoS One 12:e0179591 (2017) doi:10.1371/journal.pone.0179591
* Wada M et al. Lipoic acid metabolism in Arabidopsis thaliana: cloning and characterization of a cDNA encoding lipoyltransferase. Plant Cell Physiol 42:650-6 (2001) doi:10.1093/pcp/pce081
* Marvin ME et al. The isolation and characterisation of a Saccharomyces cerevisiae gene (LIP2) involved in the attachment of lipoic acid groups to mitochondrial enzymes. FEMS Microbiol Lett 199:131-6 (2001) doi:10.1111/j.1574-6968.2001.tb10663.x
